Class: nuclear hormone receptor

Members:
Thyroid hormone receptor-α: THRA (thyroid hormone receptor alpha)
Thyroid hormone receptor-β: THRB (thyroid hormone receptor beta)

Target family: 1A. Thyroid hormone receptors